Rab5if (MGI:MGI:1914638)
GO-CAM causal activity model. Organism: Mus musculus.

Other statements:
- Rab5if (located in mitochondrion) [high throughput direct assay: PMID 18614015]